MNXR137323: Acyl-coenzyme A oxidase

Reaction: trans-3,5-C18-CoA (MNXM13088) + H2O2 (MNXM732620) = O2 (MNXM735438) + free-fatty-acids-diene-even-CoA (MNXM8617)
Not balanced or not checked.
Compounds:
- trans-3,5-C18-CoA (MNXM13088; seedM:cpd16870)
- H2O2 (MNXM732620; chebi:16240), H2O2, charge 0, SMILES [H]OO[H]
- O2 (MNXM735438; chebi:15379), O2, charge 0, SMILES O=O
- free-fatty-acids-diene-even-CoA (MNXM8617; seedM:cpd16804)

The same reaction in each source database:
- ModelSEED rxn13062 (Acyl-coenzyme A oxidase; POX1_14): O2 + free-fatty-acids-diene-even-CoA = H2O2 + trans-3,5-C18-CoA
